Pathway figure: Pathway map of Notch signaling (A) and Th1 differentiation (B) in KEGG
Paper: Comparative Study of Immune Reaction Against Bacterial Infection From Transcriptome Analysis. Shun Maekawa, et al. Front Immunol. 2019;10:153. PMC6370674, F2
Candidate Homo sapiens genes, from OCR of the figure and alias matching: TH, CD4, MICD, ACHE, SET, CLU, JAK2, STAT4

Caption: Pathway map of Notch signaling (A) and Th1 differentiation (B) in KEGG. In each gene boxes, the gene expression levels are shown in 4 fish (C, Carp; G, Grouper; L, Largemouth bass; M, Mullet) spleen 1 day after infection with A. sobria, V. harveyi, N. seriolae, and L. garvieae, respectively, when compared to the control group. The lower expression levels of genes are shown in green, and the higher expression levels of genes are shown in red. Undetected genes are shown by white coloring (see color legend in figure).
